Pathway figure: Genes of the TLR signaling pathway observed in chicken thrombocytes
Paper: The Immunological Capacity of Thrombocytes. Farzana Ferdous, et al. Int J Mol Sci. 2023 Aug;24(16). PMC10454457, F2
Possible Homo sapiens genes, matched automatically to the figure's text: TLR4, TLR5, TLR2, CD14, TLR1, TIRAP, MYD88, IRAK4, TRAF6, IRF5, IRF7, TLR9, TLR7, TLR3, TRAF3, TANK

Caption: Genes of the TLR signaling pathway observed in chicken thrombocytes. TLR: toll-like receptor; MD2: myeloid differentiation protein 2; CD14: cluster of differentiation 14; LPS: lipopolysaccharide; MyD88: myeloid differentiation primary-response protein 88; TIRAP: Toll/Il-1 receptor domain-containing adaptor protein; TRIF: Toll/Il-1 receptor domain-containing adaptor inducing IFN-β; IRAK: IL-1 receptor-associated protein kinase; TRAF: tumor necrosis factor receptor-associated factor; NF-κB-nuclear factor κB; TANK-TRAF-family-member-associated NF-κB activator; MAPKs: mitogen-activated protein kinases; AP-1: activator protein; IRF: interferon regulatory factor; IKK-IκB kinase; and ERK: extracellular signal-regulated kinase. Created with BioRender.com (Accessed on 26 July 2023)
